MNXR104560: Alpha-N-acetylgalactosaminide alpha-2,6-sialyltransferase 2

Reaction: CMP (MNXM1103302) + GM2alpha (MNXM164820) = CMP-N-acetyl-beta-neuraminate (MNXM1103953) + GA2 (MNXM730801)
Not balanced or not checked.

The same reaction in each source database:
- BiGG ST6GALNAC23_cho (Alpha-N-acetylgalactosaminide alpha-2,6-sialyltransferase 2): H+ + CMP C9H12N3O8P + GM2alpha = CMP-N-acetylneuraminate + GA2
